Regulon: Jann_1107 regulon
Species: Jannaschia sp. CCS1
Database: RegPrecise 3
Biological process: Sugar utilization
Regulator family: LacI
Regulator locus tag: Jann_1107
Regulog: Jann_1107 - Rhodobacterales
Regulator type: Transcription factor
Regulation mode: repressor
Size: 18 genes in 4 operons
Method: comparative genomics reconstruction; positions are relative to the first gene's start codon

Regulated operons:
- Jann_4090-Jann_4089-Jann_4088-Jann_4087-Jann_4086-Jann_4085-Jann_4084. Site: GGGTGCATACGAATGCAAAA at -93 (score 5.7). Genes: Jann_4090: Sugar ABC transporter, substrate-binding protein; Jann_4089: Sugar ABC transporter, inner membrane protein; Jann_4088: Sugar ABC transporter, inner membrane protein; Jann_4087: Sugar ABC transporter, ATP-binding protein; Jann_4086: hypothetical protein; Jann_4085: Cupin 2 protein; Jann_4084: acyl transferase.
- Jann_3701-Jann_3700-Jann_3699. Site: TCTTGCAAACCTATGCAAAA at -36 (score 6.4). Genes: Jann_3701: Sugar ABC transporter, substrate-binding protein; Jann_3700: Sugar ABC transporter, inner membrane protein; Jann_3699: Sugar ABC transporter, inner membrane protein.
- PF00815-PF07366-3-COG1028-Jann_1107-PF07366-2. Site: TTTTGCAATCGTATGCAGAT at -81 (score 5.9). Genes: PF00815 (Jann_1104): Histidinol dehydrogenase; PF07366-3 (Jann_1105): Protein of unknown function DUF1486; COG1028 (Jann_1106): short-chain dehydrogenase/reductase SDR; Jann_1107: Transcriptional regulator, LacI family; PF07366-2 (Jann_1108): Protein of unknown function DUF1486.
- Jann_2640-Jann_2639-PF03766. Site: TTTTGCAAACCTATGCAAAA at -86 (score 6.6). Genes: Jann_2640: Sugar ABC transporter, ATP-binding protein; Jann_2639: hypothetical protein; PF03766 (Jann_2638): Protein of unknown function DUF1486.
